EC 1.14.99.55: lytic starch monooxygenase

Other names: LPMO
Class: Oxidoreductases (EC 1.-.-.-) > Acting on paired donors, with incorporation or reduction of molecular oxygen. The oxygen incorporated need not be derived from O2 (EC 1.14.-.-) > Miscellaneous (EC 1.14.99.-)
Reaction catalysed:
- starch + reduced acceptor + O2 = D-glucono-1,5-lactone-terminated malto-oligosaccharides + short-chain malto-oligosaccharides + acceptor + H2O
Comments:
- The enzyme cleaves starch in an oxidative manner.
- It releases fragments of starch with a D-glucono-1,5-lactone at the reducing end.
- The initially formed alpha-D-glucono-1,5-lactone at the reducing end of the shortend amylose chain quickly hydrolyzes spontaneously to the aldonic acid.
- In vitro ascorbate has been found to be able to serve as reducing agent.
Cofactors recorded on its proteins: Cu(2+) (5)

Swiss-Prot proteins (5 in 4 organisms):
- Aspergillus nidulans (strain FGSC A4 / ATCC 38163 / CBS 112.46 / NRRL 194 / M139) (Emericella nidulans): aasA (Q5B1W7), aasB (Q5B027)
- Aspergillus terreus (strain NIH 2624 / FGSC A1156): LPMO13A (Q0CGA6)
- Neurospora crassa (strain ATCC 24698 / 74-OR23-1A / CBS 708.71 / DSM 1257 / FGSC 987): NCU08746 (Q7SCE9)
- Pyricularia oryzae (strain 70-15 / ATCC MYA-4617 / FGSC 8958) (Rice blast fungus) (Magnaporthe oryzae): LPMO13A (A0A151V4J3)
